EC 2.4.1.80: ceramide glucosyltransferase (BRENDA) (part 1 of 5)
Reaction: UDP-glucose + an N-acylsphingosine = UDP + a D-glucosyl-N-acylsphingosine
Class: Transferases > Glycosyltransferases > Hexosyltransferases
Synonyms: ceramide glucosyltransferase, ceramide glycosyltransferase, ceramide:UDP-glucose glucosyltransferase, ceramide:UDPGlc glucosyltransferase, cerebroside synthase, CGT, cgt-1, cgt-2, cgt-3, GCS, GCS1, GlcCer synthase, GlcCerS, GlcT, GlcT-1, glucosylceramide synthase, glucosyltransferase, uridine diphosphoglucose-ceramide, GluT, UDP glucose-ceramide glucosyltransferase, UDP-Glc:ceramide glucosyltransferase, UDP-glucoase:ceramide glucosyltransferase, UDP-glucose ceramide glucosyltransferase, UDP-glucose ceramide glycosyltransferase, UDP-glucose: ceramide glucosyltransferase, UDP-glucose:ceramide glucosyltransferase, Ugcg, uridine diphosphate (UDP)-glucose:N-acylsphingosine D-glucosyltransferase, uridine diphosphoglucose-ceramide glucosyltransferase
KEGG pathways: Sphingolipid metabolism
MetaCyc pathways: ganglio-series glycosphingolipids biosynthesis; globo-series glycosphingolipids biosynthesis; lacto-series glycosphingolipids biosynthesis; neolacto-series glycosphingolipids biosynthesis; sphingolipid biosynthesis (plants)

Protein:
- Mus musculus, Cavia porcellus, Homo sapiens, Ovis aries, Rattus norvegicus, Sus scrofa, Gallus gallus, Candida albicans, Komagataella pastoris, Cricetulus griseus, Plasmodium falciparum, Gossypium arboreum, Fusarium graminearum, Chlorocebus aethiops, Caenorhabditis elegans, Drosophila melanogaster [Paul 1993, Basu 1973, Shukla 1990, Matsuo 1992, Vunnam 1979, Durieux 1990, Coste 1985, Paul 1996, Ichikawa 1998, Marks 1999, Marks 2000, Leipelt 2000, Saito 2002, Hayashi 2005, Hillig 2005, Di Sano 2003, Couto 2004, Hillig 2003, Gouaze 2004, Aerts 2007, Jennemann 2007, McEachern 2007, Faugeroux 2006, Jennemann 2005, Boucheron 2005]
- further papers [Marks 2008, Li 2008, Dbaibo 2007, Xie 2008, Ramamoorthy 2007, Wennekes 2008, Niimura 2010, Crespo 2008, Ruckhaeberle 2009, Gupta 2010, Hisaki 2008, Patwardhan 2009, Wennekes 2009, Haynes 2012, Nomura 2011, Gupta 2012, Kohyama-Koganeya 2011]
- 13-14 days old embryo; Gallus gallus [Basu 1973]
- COS7 cells; Chlorocebus sabaeus [Niimura 2010]
- MDCK cells; Canis lupus familiaris [Shayman 2000, Niimura 2010]
- Sprague-Dawley; Rattus norvegicus, Rattus norvegicus Sprague-Dawley [Shah 1973, Marks 2000]
- gene GlcT-1; Drosophila melanogaster [Kohyama-Koganeya 2004]
- gene GluT-1; Homo sapiens [Itoh 2003]
- hairless mice strain Cr1:SKH1-hr; Mus musculus [Chujor 1998]
- radish; Raphanus sativus [Nakayama 1995]
- several isoforms; Caenorhabditis elegans [Ichikawa 1998, Leipelt 2000]
- zebrafish; Danio rerio [Hayashi 2005]
- cgt-1 (O18037), cgt-3 (Q21054) (cgt-1 (O18037): mutants without CGT; cgt-3 (Q21054): isoform A; mutants without CGT; cgt-3 (Q21054): isoform c; mutants without CGT); Caenorhabditis elegans [Marza 2009]
- GCS1 (Q58FH5); Cryptococcus neoformans [Rittershaus 2006]
- Ugcg (O88693); Mus musculus, Mus musculus 129SvEv [Saadat 2010, Ashe 2015]
- UGCG (Q16739); Homo sapiens [Ichikawa 1996, Ichikawa 1998, Wu 1999, Shayman 2000, Marks 2000, Ghisaidoobe 2014, Niino 2013, van den Berg 2015, Alam 2015, Chiu 2015, Wegner 2018]
- Ugcg (Q9R0E0); Rattus norvegicus [Wu 1999, Marks 2001]
- Ugcg (Q9R0E0) (Sprague-Dawley); Rattus norvegicus [Marks 2000]

Reaction and mechanism:
- UDP-alpha-D-glucose + an N-acylsphingosine = UDP + a beta-D-glucosyl-N-acylsphingosine (UDP-glucose and inhibitor D-PDMP binding region overlap and contain His193); Rattus norvegicus [Wu 1999, Marks 2001]
- UDP-alpha-D-glucose + an N-acylsphingosine = UDP + a beta-D-glucosyl-N-acylsphingosine (enzyme DNA sequence contains conserved D1,D2,D3,QXXRW motif found also in other progressive beta-glycosyltransferases, putative active site, Cys207 and His193 involved); Rattus norvegicus [Marks 2001]

Natural substrates and products:
- enzyme decreases apoptosis and induces multidrug resistance, functional interaction with RTN-1C modulates enzyme activity and regulates chemotherapeutic-induced apoptosis in neuroepithelioma cells; Homo sapiens [Di Sano 2003]
- lipid profile of the parasite at different developmental stages, overview; Plasmodium falciparum [Couto 2004]
- the enzyme has dual function as negative regulator of cell death mediated by proapoptotic factors and in catalyzing the formation of glucosylceramide, the core structure of major glycosphingolipids, ceramide generation might be a signal pathway; Drosophila melanogaster [Kohyama-Koganeya 2004]
- UDP-glucose + an N-acylsphingosine -> UDP + a D-glucosyl-N-acylsphingosine; Homo sapiens [Alam 2015]
- UDP-glucose + ceramide -> UDP + glucosylceramide; Drosophila melanogaster [Kohyama-Koganeya 2011]
- UDP-glucose + ceramide -> UDP + glucosylceramide (ceramide and its metabolites are important mediators of apoptosis and cell survival); Drosophila melanogaster [Kohyama-Koganeya 2004]
- UDP-glucose + ceramide -> UDP + glucosylceramide (key enzyme in the synthesis of major glycosphingolipids in vertebrates; product: glucosylceramide is the core structure of major glycosphingolipids); Cricetulus griseus, Danio rerio [Hayashi 2005]
- UDP-glucose + ceramide -> UDP + glucosylceramide (product: glucosylceramide is a precursor for synthesis of a multitude of higher sphingolipids); Homo sapiens [Hillig 2005]
- UDP-glucose + N-acylsphingosine -> UDP + D-glucosyl-N-acylsphingosine; Homo sapiens, Canis lupus familiaris, Gallus gallus, Sus scrofa, Komagataella pastoris, Caenorhabditis elegans, Candida albicans [Marks 1999, Shayman 2000, Marks 2000, Leipelt 2000]
- UDP-glucose + N-acylsphingosine -> UDP + D-glucosyl-N-acylsphingosine (GCS is a key regulator of pathogenicity of Cryptococcus neoformans by ensuring cell cycle progression and growth of fungal cells in environments characterized by neutral/alkaline pH and physiological concentrations of CO2. Since these environments are characteristically found in the lung alveolar spaces, GCS regulates survival of Cryptococcus neoformans upon inhalation through the respiratory tract, with important implications for the dissemination of fungal cells to the brain and the development of meningo-encephalitis); Cryptococcus neoformans [Rittershaus 2006]
- UDP-glucose + N-acylsphingosine -> UDP + D-glucosyl-N-acylsphingosine (catalyzes the first step during the sequential addition of carbohydrate moieties for ganglioside biosynthesis); Rattus norvegicus, Rattus norvegicus Sprague-Dawley, Sus scrofa [Shah 1973, Coste 1985]
- UDP-glucose + N-acylsphingosine -> UDP + D-glucosyl-N-acylsphingosine (ceramide plays an important role in signal transduction, regulation, and cell homeostasis, thus its glycosylation may play a role in regulation of the cellular level of the bioactive lipid; product: i.e. glucosylceramide); Mus musculus, Rattus norvegicus, Caenorhabditis elegans, Homo sapiens [Ichikawa 1998]
- UDP-glucose + N-acylsphingosine -> UDP + D-glucosyl-N-acylsphingosine (enzyme activity is regulated developmentally; product: i.e. glucosylceramide); Mus musculus, Rattus norvegicus, Caenorhabditis elegans, Homo sapiens [Ichikawa 1998]
- UDP-glucose + N-acylsphingosine -> UDP + D-glucosyl-N-acylsphingosine (enzyme is involved in renal growth, neuronal differentiation, the establishment of the water permeability barrier in keratinocytes, and multidrug resistance in cancer cell); Homo sapiens [Shayman 2000]
- UDP-glucose + N-acylsphingosine -> UDP + D-glucosyl-N-acylsphingosine (enzyme is involved in renal growth, neuronal differentiation, the establishment of the water permeability barrier in keratinocytes, and multidrug resistance in cancer cell; product: i.e. glucosylceramide); Homo sapiens [Shayman 2000]
- UDP-glucose + N-acylsphingosine -> UDP + D-glucosyl-N-acylsphingosine (enzyme is required for normal permeability barrier homeostasis; product: i.e. glucosylceramide); Mus musculus [Chujor 1998]
- UDP-glucose + N-acylsphingosine -> UDP + D-glucosyl-N-acylsphingosine (first step in synthesis of gangliosides); Gallus gallus, Cavia porcellus, Homo sapiens, Rattus norvegicus, Sus scrofa, Ovis aries [Basu 1973]
- UDP-glucose + N-acylsphingosine -> UDP + D-glucosyl-N-acylsphingosine (first step in synthesis of gangliosides; product: i.e. glucosylceramide); Homo sapiens [Ichikawa 1996]
- UDP-glucose + N-acylsphingosine -> UDP + D-glucosyl-N-acylsphingosine (first step in the biosynthesis of glucosylceramide-based glycosphingolipids); Mus musculus [Faugeroux 2006]
- UDP-glucose + N-acylsphingosine -> UDP + D-glucosyl-N-acylsphingosine (initial key enzyme in glycosphingolipid biosynthesis); Rattus norvegicus [Paul 1996]
- UDP-glucose + N-acylsphingosine -> UDP + D-glucosyl-N-acylsphingosine (initial key enzyme in glycosphingolipid biosynthesis; product: i.e. glucosylceramide); Mus musculus, Rattus norvegicus, Caenorhabditis elegans, Homo sapiens [Chujor 1998, Ichikawa 1998, Marks 1999]
- UDP-glucose + N-acylsphingosine -> UDP + D-glucosyl-N-acylsphingosine (key step in biosynthesis of glycosphingolipids); Homo sapiens, Plasmodium falciparum [Di Sano 2003, Couto 2004]
- UDP-glucose + N-acylsphingosine -> UDP + D-glucosyl-N-acylsphingosine (product: i.e. glucosylceramide); Mus musculus, Rattus norvegicus, Homo sapiens, Rattus norvegicus Sprague-Dawley, Cricetulus griseus [Marks 2000, Saito 2002]
- UDP-glucose + N-acylsphingosine -> UDP + D-glucosyl-N-acylsphingosine (regulation of intracellular ceramide is closely related to drug resistance and DOX-induced apoptosis); Homo sapiens [Itoh 2003]
- UDP-glucose + N-acylsphingosine -> UDP + D-glucosyl-N-acylsphingosine (the enzyme catalyzes a necessary step in the conversion of ceramide to glycosphingolipids); Mus musculus [Aerts 2007]
- UDP-glucose + N-acylsphingosine -> UDP + D-glucosyl-N-acylsphingosine (the enzyme catalyzes the initial step of glycosphingolipid biosynthesis); Mus musculus [Jennemann 2005]
- UDP-glucose + N-acylsphingosine -> UDP + D-glucosyl-N-acylsphingosine (the transient formation of glucosylceramide is vital for a regular arrangement of lipids and proteins in lamellar bodies and for the maintenance of the epidermal barrier); Mus musculus [Jennemann 2007]

Substrates and products:
- NBD ceramide is used as substrate; Homo sapiens [Wennekes 2008]
- octanoyl dihydrosphingosine, decanoyl sphingosine, and stearoyl sphingosine are poor substrates; Homo sapiens [Shayman 2000]
- CDP-glucose + N-acylsphingosine -> CDP + D-glucosyl-N-acylsphingosine (i.e. ceramide; product: i.e. glucosylceramide); Rattus norvegicus [Paul 1996]
- TDP-glucose + N-acylsphingosine -> TDP + D-glucosyl-N-acylsphingosine (i.e. ceramide; product: i.e. glucosylceramide); Rattus norvegicus [Paul 1996]
- UDP + N-{6-[(7-nitro-2,1,3-benzoxadiazol-4-yl)amino]hexanoyl}sphingosine -> UDP + ?; Homo sapiens [van den Berg 2015]
- UDP-glucose + 6-(((N-7-nitrobenz-2-oxa-1,3-diazol-4yl)amino)caproyl)sphingosine -> UDP + ?; Homo sapiens [Niino 2013]
- UDP-glucose + 6-([(N-7-nitrobenz-2-oxa-1,3-diazol-4-yl)amino]caproyl)sphingosine -> UDP + N-(6-((4-nitrobenz-2-oxa-1,3-diazol-7-yl)amino)caproyl)-O1-D-glucosyl-sphingosine; Drosophila melanogaster [Kohyama-Koganeya 2004]
- UDP-glucose + 6-([(N-7-nitrobenz-2-oxa-1,3-diazol-4-yl)amino]caproyl)sphingosine -> UDP + N-(6-((4-nitrobenz-2-oxa-1,3-diazol-7-yl)amino)caproyl)-O1-D-glucosyl-sphingosine (synthetic fluorescent substrate in liposomes for assay method development); Cricetulus griseus, Danio rerio [Hayashi 2005]
- UDP-glucose + C6-ceramide -> UDP + C6-glucosylceramide (with fluorescent NBD C6-ceramide resulting in NBD C6-glucosylceramide direct quantification of ceramide glycosylation catalyzed by GCS in cells and in tissues are possible); Homo sapiens [Gupta 2010]
- UDP-glucose + C6-ceramide -> UDP + glucosyl-C6-ceramide; Homo sapiens [Gouaze 2004, Dbaibo 2007]
- UDP-glucose + ceramide -> UDP + D-glucosyl-ceramide; Gossypium arboreum [Hillig 2003]
- UDP-glucose + ceramide -> UDP + glucosylceramide; Cricetulus griseus, Danio rerio, Homo sapiens, Caenorhabditis elegans [Hayashi 2005, Hillig 2005, Li 2008, Haynes 2012, Nomura 2011]
- UDP-glucose + ceramide -> UDP + glucosylceramide (product: glucosylceramide is the core structure of major glycosphingolipids); Drosophila melanogaster [Kohyama-Koganeya 2004]
- UDP-glucose + ceramide => UDP + glucosylceramide; Homo sapiens [Ruckhaeberle 2009]
- UDP-glucose + decasphingosine -> UDP + D-glucosyl-decasphingosine; Mus musculus [Vunnam 1979]
- UDP-glucose + dihydroceramide -> UDP + D-glucosyl-dihydroceramide (mono-, tri-, and tetrahexosylceramides, the parasite enzyme is only active on the saturated substrate; product: product analysis); Plasmodium falciparum [Couto 2004]
- UDP-glucose + dihydrosphingosine -> UDP + D-glucosyl-dihydrosphingosine; Gallus gallus [Basu 1973]
- UDP-glucose + dihydrosphingosine -> UDP + D-glucosyl-dihydrosphingosine (dihydrosphingosine is no substrate); Rattus norvegicus, Rattus norvegicus Sprague-Dawley [Shah 1973]
- UDP-glucose + lauroyl amide -> UDP + D-glucosyllauroyl amide; Mus musculus [Vunnam 1979]
- UDP-glucose + N-(epsilon-7-nitrobenz-2-oxa-1,3-diazol-4-yl-aminocaproyl)-D-erythro-sphingosine -> ?; Caenorhabditis elegans [Nomura 2011]
- UDP-glucose + N-6-[(7-nitrobenzo-2-oxa-1,3-diazol-4-yl)amino]hexanoyl-4-D-erythro-sphingosine -> UDP + N-(6-((4-nitrobenz-2-oxa-1,3-diazol-7-yl)amino)caproyl)-O1-D-glucosyl-sphingosine; Homo sapiens [Crespo 2008]
- UDP-glucose + N-[7-(4-nitrobenzo-2-oxa-1,3-diazole)]-6-aminocaproyl-D-erythro-sphingosine -> UDP + D-glucosyl-N-[7-(4-nitrobenzo-2-oxa-1,3-diazole)]-6-aminocaproyl-D-erythro-sphingosine (synthetic fluorescent ceramide substrate analogue for fluorescence enzyme assay); Rattus norvegicus, Rattus norvegicus Sprague-Dawley [Paul 1996, Ichikawa 1998, Marks 1999, Wu 1999, Marks 2000, Marks 2001]
- UDP-glucose + N-acylsphinganine -> UDP + D-glucosyl-N-acylsphingosine (stereospecific and dependent on nature and chain length of N-acylsphinganine substrate); Rattus norvegicus [Paul 1996]
- UDP-glucose + N-acylsphingosine -> UDP + D-glucosyl-N-acylsphingosine; Homo sapiens, Plasmodium falciparum [Di Sano 2003, Couto 2004, Haynes 2012]
- UDP-glucose + N-acylsphingosine -> UDP + D-glucosyl-N-acylsphingosine (Cryptococcus neoformans Gcs1 expressed in Saccharomyces cerevisiae is unable to recognize 7-nitro-2-1,3-benzoxadiazol-4-yl-ceramide analogs as substrates); Cryptococcus neoformans [Rittershaus 2006]
- UDP-glucose + N-acylsphingosine -> UDP + D-glucosyl-N-acylsphingosine (UDP-glucose is the preferred donor substrate; product: i.e. glucosylceramide); Rattus norvegicus [Paul 1996]
- UDP-glucose + N-acylsphingosine -> UDP + D-glucosyl-N-acylsphingosine (Ugcg-deficient mice die between postnatal day 11 and postnatal day 24. Glycosphingolipids are required for brain maturation after birth); Mus musculus [Jennemann 2005]
- UDP-glucose + N-acylsphingosine -> UDP + D-glucosyl-N-acylsphingosine (acceptor substrate specificity, overview; product: i.e. glucosylceramide); Mus musculus, Rattus norvegicus, Homo sapiens [Vunnam 1979, Paul 1996, Shayman 2000]
- UDP-glucose + N-acylsphingosine -> UDP + D-glucosyl-N-acylsphingosine (i.e. ceramide; product: i.e. glucosylceramide); Mus musculus, Gallus gallus, Cavia porcellus, Homo sapiens, Rattus norvegicus, Sus scrofa, Ovis aries, Rattus norvegicus Sprague-Dawley, Raphanus sativus, Caenorhabditis elegans, Canis lupus familiaris, Komagataella pastoris, Candida albicans, Cricetulus griseus [Paul 1993, Basu 1973, Shah 1973, Shukla 1990, Matsuo 1992, Vunnam 1979, Durieux 1990, Coste 1985, Nakayama 1995, Ichikawa 1996, Paul 1996, Chujor 1998, Ichikawa 1998, Itoh 2003, Marks 1999, Wu 1999, Shayman 2000, Marks 2000, Leipelt 2000, Marks 2001, Saito 2002]
- UDP-glucose + N-acylsphingosine -> UDP + D-glucosyl-N-acylsphingosine (overview: short-chain ceramide substrates; product: i.e. glucosylceramide); Mus musculus, Homo sapiens [Vunnam 1979, Shayman 2000]
- UDP-glucose + N-acylsphingosine -> UDP + D-glucosyl-N-acylsphingosine (specific for UDP-glucose; product: i.e. glucosylceramide); Gallus gallus [Basu 1973]
- UDP-glucose + N-acylsphingosine -> UDP + D-glucosyl-N-acylsphingosine (specific for ceramide substrate with trihydroxy sphingoside bases, ceramides with dihydroxy sphingoside bases are inactive, overview; product: i.e. glucosylceramide); Raphanus sativus [Nakayama 1995]
- UDP-glucose + N-acylsphingosine -> UDP + D-glucosyl-N-acylsphingosine (stereospecific and dependent on nature and chain length of N-acylsphingosine substrate; product: i.e. glucosylceramide); Rattus norvegicus [Paul 1996]
- UDP-glucose + N-octanoyl sphingosine -> UDP + D-glucosyl-N-octanoyl sphingosine (best substrate); Mus musculus, Homo sapiens [Vunnam 1979, Shayman 2000]
- UDP-glucose + sphingosine -> UDP + D-glucosyl-sphingosine; Gallus gallus [Basu 1973]

References:
[Paul 1993] Paul, P.; Lutz, T.M.; Osborn, C.; Kyosseva, S.; Elbein, A.D.; Towbin, H.; Radominska, A.; Drake, R.R. Synthesis and characterization of a new class of inhibitors of membrane-associated UDP-glycosyltransferases (1993), J. Biol. Chem., 268, 12933-12938.
[Basu 1973] Basu, S.; Kaufman, B.; Roseman, S. Enzymatic synthesis of glucocerebroside by a glucosyltransferase from embryonic chicken brain (1973), J. Biol. Chem., 248, 1388-1394.
[Shah 1973] Shah, S.N. UDP-glucose: ceramide glucosyltransferase of rat brain: an association with smooth microsomes and requirement of an intact membrane for enzyme activity (1973), Arch. Biochem. Biophys., 159, 143-150.
[Shukla 1990] Shukla, G.S.; Radin, N.S. Glucosyceramide synthase of mouse kidney: further characterization with an improved assay method (1990), Arch. Biochem. Biophys., 283, 372-378.
[Matsuo 1992] Matsuo, N.; Nomura, T.; Imokawa, G. A rapid and simple assay method for UDP-glucose:ceramide glucosyltransferase (1992), Biochim. Biophys. Acta, 1116, 97-103.
[Vunnam 1979] Vunnam, R.R.; Radin, N.S. Short chain ceramides as substrates for glucocerebroside synthetase. Differences between liver and brain enzymes (1979), Biochim. Biophys. Acta, 573, 73-82.
[Durieux 1990] Durieux, I.; Martel, M.B.; Got, R. Solubilization of UDPglucose-ceramide glucosyltransferase from the Golgi apparatus (1990), Biochim. Biophys. Acta, 1024, 263-266.
[Coste 1985] Coste, H.; Martel, M.B.; Azzar, G.; Got, R. UDPglucose-ceramide glucosyltransferase from porcine submaxillary glands is associated with the Golgi apparatus (1985), Biochim. Biophys. Acta, 814, 1-7.
[Nakayama 1995] Nakayama, M.; Kojima, M.; Ohnishi, M.; Ito, S. Enzymatic formation of plant cerebroside: properties of UDP-glucose:ceramide glucosyltransferase in radish seedlings (1995), Biosci. Biotechnol. Biochem., 59, 1882-1886.
[Ichikawa 1996] Ichikawa, S.; Sakiyama, H.; Suzuki, G.; Hidari, K.I.P.J.; Hirabayashi, Y. Expression cloning of a cDNA for human ceramide glucosyltransferase that catalyzes the first glycosylation step of glycosphingolipid synthesis (1996), Proc. Natl. Acad. Sci. USA, 93, 4638-4643.
[Paul 1996] Paul, P.; Kamisaka, Y.; Marks, D.L.; Pagano, R.E. Purification and characterization of UDP-glucose:ceramide glucosyltransferase from rat liver Golgi membranes (1996), J. Biol. Chem., 271, 2287-2293.
[Chujor 1998] Chujor, C.S.; Feingold, K.R.; Elias, P.M.; Holleran, W.M. Glucosylceramide synthase activity in murine epidermis: quantitation, localization, regulation, and requirement for barrier homeostasis (1998), J. Lipid Res., 39, 277-285.
[Ichikawa 1998] Ichikawa, S.; Hirabayashi, Y. Glucosylceramide synthase and glycosphingolipid synthesis (1998), Trends Cell Biol., 8, 198-202.
[Itoh 2003] Itoh, M.; Kitano, T.; Watanabe, M.; Kondo, T.; Yabu, T.; Taguchi, Y.; Iwai, K.; Tashima, M.; Uchiyama, T.; Okazaki, T. Possible role of ceramide as an indicator of chemoresistance: decrease of the ceramide content via activation of glucosylceramide synthase and sphingomyelin synthase in chemoresistant leukemia (2003), Clin. Cancer Res., 9, 415-423.
[Marks 1999] Marks, D.L.; Wu, K.; Paul, P.; Kamisaka, Y.; Watanabe, R.; Pagano, R.E. Oligomerization and topology of the Golgi membrane protein glucosylceramide synthase (1999), J. Biol. Chem., 274, 451-456.
[Wu 1999] Wu, K.; Marks, D.L.; Watanabe, R.; Paul, P.; Rajan, N.; Pagano, R.E. Histidine-193 of rat glucosylceramide synthase resides in a UDP-glucose-and inhibitor (D-threo-1-phenyl-2-decanoylamino-3-morpholinopropan-1-ol)-binding region: a biochemical and mutational study (1999), Biochem. J., 341, 395-400.
[Shayman 2000] Shayman, J.A.; Abe, A. Glucosylceramide synthase: assay and properties (2000), Methods Enzymol., 311, 42-49.
[Marks 2000] Marks, D.L.; Paul, P.; Kamisaka, Y.; Pagano, R.E. Methods for studying glucosylceramide synthase (2000), Methods Enzymol., 311, 50-59.
[Leipelt 2000] Leipelt, M.; Warnecke, D.C.; Hube, B.; Zahringer, U.; Heinz, E. Characterization of UDP-glucose: ceramide glucosyltransferases from different organisms (2000), Biochem. Soc. Trans., 28, 751-752.
[Marks 2001] Marks, D.L.; Dominguez, M.; Wu, K.; Pagano, R.E. Identification of active site residues in glucosylceramide synthase. A nucleotide-binding/catalytic motif conserved with processive beta-glycosyltransferases (2001), J. Biol. Chem., 276, 26492-26498.
[Saito 2002] Saito, M.; Fukushima, Y.; Tatsumi, K.; Bei, L.; Fujiki, Y.; Iwamori, M.; Igarashi, T.; Sakakihara, Y. Molecular cloning of Chinese hamster ceramide glucosyltransferase and its enhanced expression in peroxisome-defective mutant Z65 cells (2002), Arch. Biochem. Biophys., 403, 171-178.
[Hayashi 2005] Hayashi, Y.; Horibata, Y.; Sakaguchi, K.; Okino, N.; Ito, M. A sensitive and reproducible assay to measure the activity of glucosylceramide synthase and lactosylceramide synthase using HPLC and fluorescent substrates (2005), Anal. Biochem., 345, 181-186.
[Hillig 2005] Hillig, I.; Warnecke, D.; Heinz, E. An inhibitor of glucosylceramide synthase inhibits the human enzyme, but not enzymes from other organisms (2005), Biosci. Biotechnol. Biochem., 69, 1782-1785.
[Di Sano 2003] Di Sano, F.; Fazi, B.; Citro, G.; Lovat, P.E.; Cesareni, G.; Piacentini, M. Glucosylceramide synthase and its functional interaction with RTN-1C regulate chemotherapeutic-induced apoptosis in neuroepithelioma cells (2003), Cancer Res., 63, 3860-3865.
[Couto 2004] Couto, A.S.; Caffaro, C.; Uhrig, M.L.; Kimura, E.; Peres, V.J.; Merino, E.F.; Katzin, A.M.; Nishioka, M.; Nonami, H.; Erra-Balsells, R. Glycosphingolipids in Plasmodium falciparum. Presence of an active glucosylceramide synthase (2004), Eur. J. Biochem., 271, 2204-2214.
[Hillig 2003] Hillig, I.; Leipelt, M.; Ott, C.; Zahringer, U.; Warnecke, D.; Heinz, E. Formation of glucosylceramide and sterol glucoside by a UDP-glucose-dependent glucosylceramide synthase from cotton expressed in Pichia pastoris (2003), FEBS Lett., 553, 365-369.
[Kohyama-Koganeya 2004] Kohyama-Koganeya, A.; Sasamura, T.; Oshima, E.; Suzuki, E.; Nishihara, S.; Ueda, R.; Hirabayashi, Y. Drosophila glucosylceramide synthase: a negative regulator of cell death mediated by proapoptotic factors (2004), J. Biol. Chem., 279, 35995-36002.
[Gouaze 2004] Gouaze, V.; Yu, J.Y.; Bleicher, R.J.; Han, T.Y.; Liu, Y.Y.; Wang, H.; Gottesman, M.M.; Bitterman, A.; Giuliano, A.E.; Cabot, M.C. Overexpression of glucosylceramide synthase and P-glycoprotein in cancer cells selected for resistance to natural product chemotherapy (2004), Mol. Cancer Ther., 3, 633-639.
[Aerts 2007] Aerts, J.M.; Ottenhoff, R.; Powlson, A.S.; Grefhorst, A.; van Eijk, M.; Dubbelhuis, P.F.; Aten, J.; Kuipers, F.; Serlie, M.J.; Wennekes, T.; Sethi, J.K.; ORahilly, S.; Overkleeft, H.S. Pharmacological inhibition of glucosylceramide synthase enhances insulin sensitivity (2007), Diabetes, 56, 1341-1349.
[Jennemann 2007] Jennemann, R.; Sandhoff, R.; Langbein, L.; Kaden, S.; Rothermel, U.; Gallala, H.; Sandhoff, K.; Wiegandt, H.; Groene, H.J. Integrity and barrier function of the epidermis critically depend on glucosylceramide synthesis (2007), J. Biol. Chem., 282, 3083-3094.
[Rittershaus 2006] Rittershaus, P.C.; Kechichian, T.B.; Allegood, J.C.; Merrill, A.H.; Hennig, M.; Luberto, C.; Del Poeta, M. Glucosylceramide synthase is an essential regulator of pathogenicity of Cryptococcus neoformans (2006), J. Clin. Invest., 116, 1651-1659.
[McEachern 2007] McEachern, K.A.; Fung, J.; Komarnitsky, S.; Siegel, C.S.; Chuang, W.L.; Hutto, E.; Shayman, J.A.; Grabowski, G.A.; Aerts, J.M.; Cheng, S.H.; Copeland, D.P.; Marshall, J. A specific and potent inhibitor of glucosylceramide synthase for substrate inhibition therapy of Gaucher disease (2007), Mol. Genet. Metab., 91, 259-267.
[Faugeroux 2006] Faugeroux, V.; Genisson, Y.; Andrieu-Abadie, N.; Colie, S.; Levade, T.; Baltas, M. C-Alkyl 5-membered ring imino sugars as new potent cytotoxic glucosylceramide synthase inhibitors (2006), Org. Biomol. Chem., 4, 4437-4439.
[Jennemann 2005] Jennemann, R.; Sandhoff, R.; Wang, S.; Kiss, E.; Gretz, N.; Zuliani, C.; Martin-Villalba, A.; Jaeger, R.; Schorle, H.; Kenzelmann, M.; Bonrouhi, M.; Wiegandt, H.; Groene, H.J. Cell-specific deletion of glucosylceramide synthase in brain leads to severe neural defects after birth (2005), Proc. Natl. Acad. Sci. USA, 102, 12459-12464.
[Boucheron 2005] Boucheron, C.; Desvergnes, V.; Compain, P.; Martin, O.R.; Lavi, A.; Mackeen, M.; Wormald, M.; Dwek, R.; Butters, T.D. Design and synthesis of imino-sugar-based inhibitors of glucosylceramide synthase: the search for new therapeutic agents against Gaucher disease (2005), Tetrahedron, 16, 1747-1756.
[Marks 2008] Marks, N.; Berg, M.J.; Saito, M.; Saito, M. Glucosylceramide synthase decrease in frontal cortex of Alzheimer brain correlates with abnormal increase in endogenous ceramides: consequences to morphology and viability on enzyme suppression in cultured primary neurons (2008), Brain Res., 1191, 136-147.
[Li 2008] Li, H.; Liu, T.; Zhang, Y.; Favre, S.; Bello, C.; Vogel, P.; Butters, T.D.; Oikonomakos, N.G.; Marrot, J.; Bleriot, Y. New synthetic seven-membered 1-azasugars displaying potent inhibition towards glycosidases and glucosylceramide transferase (2008), ChemBioChem, 9, 253-260.
[Dbaibo 2007] Dbaibo, G.S.; Kfoury, Y.; Darwiche, N.; Panjarian, S.; Kozhaya, L.; Nasr, R.; Abdallah, M.; Hermine, O.; El-Sabban, M.; de The, H.; Bazarbachi, A. Arsenic trioxide induces accumulation of cytotoxic levels of ceramide in acute promyelocytic leukemia and adult T-cell leukemia/lymphoma cells through de novo ceramide synthesis and inhibition of glucosylceramide synthase activity (2007), Haematologica, 92, 753-762.
[Xie 2008] Xie, P.; Shen, Y.F.; Shi, Y.P.; Ge, S.M.; Gu, Z.H.; Wang, J.; Mu, H.J.; Zhang, B.; Qiao, W.Z.; Xie, K.M. Overexpression of glucosylceramide synthase in associated with multidrug resistance of leukemia cells (2008), Leuk. Res., 32, 475-480.
[Ramamoorthy 2007] Ramamoorthy, V.; Cahoon, E.B.; Li, J.; Thokala, M.; Minto, R.E.; Shah, D.M. Glucosylceramide synthase is essential for alfalfa defensin-mediated growth inhibition but not for pathogenicity of Fusarium graminearum (2007), Mol. Microbiol., 66, 771-786.
[Wennekes 2008] Wennekes, T.; Lang, B.; Leeman, M.; van der Marel, G.A.; Smits, E.; Weber, M.; van Wiltenburg, J.; Wolberg, M.; Aerts, J.M.; Overkleeft, H.S. Large-Scale Synthesis of the Glucosylceramide Synthase Inhibitor N-[5-(Adamantan-1-yl-methoxy)-pentyl]-1-deoxynojirimycin (2008), Org. Process Res. Dev., 12, 414-423.
[Saadat 2010] Saadat, L.; Dupree, J.L.; Kilkus, J.; Han, X.; Traka, M.; Proia, R.L.; Dawson, G.; Popko, B. Absence of oligodendroglial glucosylceramide synthesis does not result in CNS myelin abnormalities or alter the dysmyelinating phenotype of CGT-deficient mice (2010), Glia, 58, 391-398.
[Niimura 2010] Niimura, Y.; Moue, T.; Takahashi, N.; Nagai, K.I. Modification of sphingoglycolipids and sulfolipids in kidney cell lines under heat stress: Activation of monohexosylceramide synthesis as a ceramide scavenger (2010), Glycobiology, 20, 710-717.
[Crespo 2008] Crespo, P.M.; Silvestre, D.C.; Gil, G.A.; Maccioni, H.J.; Daniotti, J.L.; Caputto, B.L. c-Fos activates glucosylceramide synthase and glycolipid synthesis in PC12 cells (2008), J. Biol. Chem., 283, 31163-31171.
[Ruckhaeberle 2009] Ruckhaeberle, E.; Karn, T.; Hanker, L.; Gaetje, R.; Metzler, D.; Holtrich, U.; Kaufmann, M.; Rody, A. Prognostic relevance of glucosylceramide synthase (GCS) expression in breast cancer (2009), J. Cancer Res. Clin. Oncol., 135, 81-90.
[Marza 2009] Marza, E.; Simonsen, K.T.; Faergeman, N.J.; Lesa, G.M. Expression of ceramide glucosyltransferases, which are essential for glycosphingolipid synthesis, is only required in a small subset of C. elegans cells (2009), J. Cell Sci., 122, 822-833.
[Gupta 2010] Gupta, V.; Patwardhan, G.A.; Zhang, Q.J.; Cabot, M.C.; Jazwinski, S.M.; Liu, Y.Y. Direct quantitative determination of ceramide glycosylation in vivo: a new approach to evaluate cellular enzyme activity of glucosylceramide synthase (GlcT-1) (2010), J. Lipid Res., 51, 866-874.
[Hisaki 2008] Hisaki, H.; Okazaki, T.; Kubota, M.; Nakane, M.; Fujimaki, T.; Nakayama, H.; Nakagomi, T.; Tamura, A.; Masuda, H. L-PDMP improves glucosylceramide synthesis and behavior in rats with focal ischemia (2008), Neurol. Res., 30, 979-984.
[Patwardhan 2009] Patwardhan, G.; Zhang, Q.; Yin, D.; Gupta, V.; Bao, J.; Senkal, C.; Ogretmen, B.; Cabot, M.; Shah, G.; Sylvester, P.; Jazwinski, S.; Liu, Y. A new mixed-backbone oligonucleotide against glucosylceramide synthase sensitizes multidrug-resistant tumors to apoptosis (2009), PLoS ONE, 4, e6938.
[Wennekes 2009] Wennekes, T.; van den Berg, R.; Bonger, K.; Donker-Koopman, W.; Ghisaidoobe, A.; van der Marel, G.; Strijland, A.; Aerts, J.; Overkleeft, H. Synthesis and evaluation of dimeric lipophilic iminosugars as inhibitors of glucosylceramide metabolism (2009), Tetrahedron Asymmetry, 20, 836-846.
[Haynes 2012] Haynes, T.A.; Filippov, V.; Filippova, M.; Yang, J.; Zhang, K.; Duerksen-Hughes, P.J. DNA damage induces down-regulation of UDP-glucose ceramide glucosyltransferase, increases ceramide levels and triggers apoptosis in p53-deficient cancer cells (2012), Biochim. Biophys. Acta, 1821, 943-953.
[Nomura 2011] Nomura, K.H.; Murata, D.; Hayashi, Y.; Dejima, K.; Mizuguchi, S.; Kage-Nakadai, E.; Gengyo-Ando, K.; Mitani, S.; Hirabayashi, Y.; Ito, M.; Nomura, K. Ceramide glucosyltransferase of the nematode Caenorhabditis elegans is involved in oocyte formation and in early embryonic cell division (2011), Glycobiology, 21, 834-848.
[Gupta 2012] Gupta, V.; Bhinge, K.N.; Hosain, S.B.; Xiong, K.; Gu, X.; Shi, R.; Ho, M.Y.; Khoo, K.H.; Li, S.C.; Li, Y.T.; Ambudkar, S.V.; Jazwinski, S.M.; Liu, Y.Y. Ceramide glycosylation by glucosylceramide synthase selectively maintains the properties of breast cancer stem cells (2012), J. Biol. Chem., 287, 37195-37205.
[Kohyama-Koganeya 2011] Kohyama-Koganeya, A.; Nabetani, T.; Miura, M.; Hirabayashi, Y. Glucosylceramide synthase in the fat body controls energy metabolism in Drosophila (2011), J. Lipid Res., 52, 1392-1399.
[Ghisaidoobe 2014] Ghisaidoobe, A.T.; van den Berg, R.J.; Butt, S.S.; Strijland, A.; Donker-Koopman, W.E.; Scheij, S.; van den Nieuwendijk, A.M.; Koomen, G.J.; van Loevezijn, A.; Leemhuis, M.; Wennekes, T.; van der Stelt, M.; van der Marel, G.A.; van Boeckel, C.A.; Aerts, J.M.; Overkleeft, H.S. Identification and development of biphenyl substituted iminosugars as improved dual glucosylceramide synthase/neutral glucosylceramidase inhibitors (2014), J. Med. Chem., 57, 9096-9104.
[Niino 2013] Niino, S.; Nakamura, Y.; Hirabayashi, Y.; Nagano-Ito, M.; Ichikawa, S. A small molecule inhibitor of Bcl-2, HA14-1, also inhibits ceramide glucosyltransferase (2013), Biochem. Biophys. Res. Commun., 433, 170-174.
[van den Berg 2015] van den Berg, R.J.; van Rijssel, E.R.; Ferraz, M.J.; Houben, J.; Strijland, A.; Donker-Koopman, W.E.; Wennekes, T.; Bonger, K.M.; Ghisaidoobe, A.B.; Hoogendoorn, S.; van der Marel, G.A.; Codee, J.D.; Overkleeft, H.S.; Aerts, J.M. Synthesis and evaluation of hybrid structures composed of two glucosylceramide synthase inhibitors (2015), ChemMedChem, 10, 2042-2062.
[Alam 2015] Alam, S.; Fedier, A.; Kohler, R.S.; Jacob, F. Glucosylceramide synthase inhibitors differentially affect expression of glycosphingolipids (2015), Glycobiology, 25, 351-356.
[Ashe 2015] Ashe, K.M.; Budman, E.; Bangari, D.S.; Siegel, C.S.; Nietupski, J.B.; Wang, B.; Desnick, R.J.; Scheule, R.K.; Leonard, J.P.; Cheng, S.H.; Marshall, J. Efficacy of enzyme and substrate reduction therapy with a novel antagonist of glucosylceramide synthase for Fabry disease (2015), Mol. Med., 21, 389-399.
[Chiu 2015] Chiu, W.H.; Su, W.C.; Li, C.L.; Chen, C.L.; Lin, C.F. An increase in glucosylceramide synthase induces Bcl-xL-mediated cell survival in vinorelbine-resistant lung adenocarcinoma cells (2015), Oncotarget, 6, 20513-20524.
[Wegner 2018] Wegner, M.S.; Schoemel, N.; Gruber, L.; Oertel, S.B.; Kjellberg, M.A.; Mattjus, P.; Kurz, J.; Trautmann, S.; Peng, B.; Wegner, M.; Kaulich, M.; Ahrends, R.; Geisslinger, G.; Groesch, S. UDP-glucose ceramide glucosyltransferase activates AKT, promoted proliferation, and doxorubicin resistance in breast cancer cells (2018), Cell. Mol. Life Sci., 75, 3393-3410 .